MetaCyc pathway: methylglyoxal degradation IV

5 reactions in ModelSEED biochemistry, ordered through shared intermediates.

1. rxn01053 | (S)-lactaldehyde:NAD+ oxidoreductase | H2O + NAD + L-Lactaldehyde => NADH + 2 H+ + L-Lactate | EC 1.2.1.-, 1.2.1.21, 1.2.1.22; dG'0 -10.5 +/- 0.6 kcal/mol (eQuilibrator)
2. rxn20011 | lactate oxidation | L-Lactate + Acceptor <=> Pyruvate + Donor-H2
3. rxn01618 | (S)-Lactaldehyde:NADP+ oxidoreductase | NADP + L-Lactaldehyde <=> NADPH + H+ + 2-Oxopropanal | EC 1.1.1.283, 1.2.1.49; dG'0 4.6 +/- 0.6 kcal/mol (eQuilibrator)
4. rxn16883 | Gre2 | NADP + Lactaldehydes <=> NADPH + H+ + 2-Oxopropanal | EC 1.1.1.283; dG'0 6.5 +/- 0.5 kcal/mol (eQuilibrator)
5. rxn47983 | lactate oxidation | L-Lactate + ETR-Quinones <=> Pyruvate + ETR-Quinols

Classes: Methylglyoxal Detoxification; Aldehyde Degradation; Detoxification; Degradation/Utilization/Assimilation

Contained in: superpathway of methylglyoxal degradation

Contains: L-lactaldehyde degradation (aerobic)